Compound: 4,6-Dichloro-3-methyl-cis-1,2-dihydroxycyclohexa-3,5-diene
KEGG compound C18301

Properties:
- Formula: C7H8Cl2O2
- Exact mass: 193.9901
- Mol weight: 195.04

Reactions:
- 2,4-Dichlorotoluene + NADH + Oxygen + H+ <=> 4,6-Dichloro-3-methyl-cis-1,2-dihydroxycyclohexa-3,5-diene + NAD+ (R09201, EC 1.14.12.-)
- 4,6-Dichloro-3-methyl-cis-1,2-dihydroxycyclohexa-3,5-diene + NAD+ <=> 4,6-Dichloro-3-methylcatechol + NADH + H+ (R09213, EC 1.3.1.-)

Pathways:
- Toluene degradation (map00623)
- Microbial metabolism in diverse environments (map01120)
- Degradation of aromatic compounds (map01220)

Cross-references:
- PubChem: 103061483
- ChEBI: 81652
